# POP5
Type: protein
Organism: Homo sapiens
Identifier: Q969H6
Protein name: Ribonuclease P/MRP protein subunit POP5

Targets:
POP5 is a component of Nucleolar ribonuclease P complex (complex). PMID 30454648
POP5 is a component of Ribonuclease MRP complex (complex). PMID 40413743